microRNA: hsa-miR-4464
Species: Homo sapiens
Database: miRTarBase
Content: experimentally tested microRNA to target interactions; genes are those of the organism named

Weak evidence from HITS-CLIP, PMID 19536157 (4):
MAZ, NUDT7, PTPRC, TNS1

Weak evidence from HITS-CLIP, PMID 23313552 (3):
CRTC3, PANK1, RPS21

Weak evidence from HITS-CLIP, PMID 23824327 (7):
CDH13, CELF2, GLIPR1L2, MARCHF1, MIDN, RPLP1, VWC2L

Weak evidence from HITS-CLIP, PMID 24906430 (2):
- ERBB2 (erb-b2 receptor tyrosine kinase 2)
- GLI2 (GLI family zinc finger 2)

Weak evidence from HITS-CLIP, PMID 27418678 (2):
TNRC6B, DCD

Weak evidence from HITS-CLIP, PMID 28735896 (2):
SLC2A6, CHD5

Weak evidence from PAR-CLIP, PMID 20371350 (8):
FBXO41, IGFBP5, MTRNR2L9, PDCD4, RPS14, SEPHS1, SMCR8, YWHAE

Weak evidence from PAR-CLIP, PMID 21572407 (16):
ACVR2B, ADH4, CNNM2, ELOVL5, ENOX2, FOXC1, GSTM4, HIF1A, MRPL58, PAG1, RHEBP1, TMEM106C, TRIM36, YWHAH, ZNF439, ZNF487

Weak evidence from PAR-CLIP, PMID 22012620 (4):
- AHSA2P (activator of HSP90 ATPase homolog 2, pseudogene)
- HCN4 (hyperpolarization activated cyclic nucleotide gated potassium channel 4)
- NOX5 (NADPH oxidase 5)
- PHACTR2 (phosphatase and actin regulator 2)

Weak evidence from PAR-CLIP, PMID 22100165 (4):
- INIP (INTS3 and NABP interacting protein)
- KLF9 (KLF transcription factor 9)
- TEAD1 (TEA domain transcription factor 1)
- UQCC6 (ubiquinol-cytochrome c reductase complex assembly factor 6)

Weak evidence from PAR-CLIP, PMID 22291592 (1):
- KIF6 (kinesin family member 6)

Weak evidence from PAR-CLIP, PMID 23446348 (8):
CDKN1B, ELF4, ENPP6, KANSL1L, SEPTIN2, SESN2, TMEM242, ZNF117

Weak evidence from PAR-CLIP, PMID 23592263 (21):
ADM, ARL5B, BTG2, CCND1, DDX4, DNAJC15, EFHD2, EIF5AL1, MTUS1, MYLIP, NKAPD1, NUAK2, RPL30, SEC24A, SLC16A7, TRIB3, TRPV2, TSPAN6, TTC39C, WRN, ZNF99

Weak evidence from PAR-CLIP, PMID 24398324 (2):
- ACER2 (alkaline ceramidase 2)
- ACTB (actin beta)

Weak evidence from PAR-CLIP, PMID 26701625 (3):
EIF5A2 KDM2A MLX

Weak evidence from PAR-CLIP, PMID 27292025 (2):
- C3orf52 (chromosome 3 open reading frame 52)
- CXCL5 (C-X-C motif chemokine ligand 5)
